Relations of Homo sapiens OR4F4 in Comparative Toxicogenomics Database, through Pathway Commons

OR4F4 is affected by aflatoxin B1 [PMID 27153756].